Neuropathy target esterase inhibition leading to delayed neuropathy via lysolecithin
Homo sapiens pathway, WikiPathways WP5724
Classified as: brain disease pathway; oligodendrocyte

Molecular Adverse Outcome Pathway for AOP 543, " Inhibition of neuropathy target esterase leading to delayed neuropathy via lysolecithin cell membrane integration". Key Event nodes and the relationships between them are from AOP-Wiki RDF 97191db (2026-08-01); the green pathway nodes are the molecular pathways mapped to each Key Event and approved in the molAOP Builder (snapshot 2026-08-13).

How the pathway is wired (the order is not curated; it follows the arrows of the diagram):
1. KE2262: Neuropathy target esterase, inhibited leads to KE2263: Lysolecithin, increased
2. KE2263: Lysolecithin, increased leads to KE2264: Lysolecithin cell membrane integration, increased
3. KE2264: Lysolecithin cell membrane integration, increased leads to KE2265: Oligodendrocyte death, increased
4. KE2265: Oligodendrocyte death, increased -- [Apoptosis modulation and signaling]
5. KE2265: Oligodendrocyte death, increased leads to KE2266: Demyelination, increased
6. KE2266: Demyelination, increased leads to KE2267: Delayed neuropathy, increased

Linked pathways: Apoptosis modulation and signaling
Notes on components:
- [Apoptosis modulation and signaling]: molAOP Builder mapping: high confidence, responsive connection; assessment relationship=responsive, basis=known, specificity=includes, coverage=keysteps; approved 2026-08-11T11:56:54.234886
References:
- Martens M et al. (2022) Providing Adverse Outcome Pathways from the AOP-Wiki in a Semantic Web Format to Increase Usability and Accessibility of the Content Appl In Vitro Toxicol. PMID 35388368
- Martens M et al. (2018) Introducing WikiPathways as a Data-Source to Support Adverse Outcome Pathways for Regulatory Risk Assessment of Chemicals and Nanomaterials Front Genet. PMID 30622555